ANKRD34B (Homo sapiens): relations recorded in Comparative Toxicogenomics Database

ANKRD34B is affected by FR900359 [PMID 37730182]; S-(1,2-dichlorovinyl)-L-cysteine [PMID 35811015]; aldehyde [PMID 25014914]; aristolochic acid A [PMID 33212167]; benzo[a]pyrene [PMID 27901495]; butanal [PMID 26079696]; lipopolysaccharide [PMID 35811015]; pentanal [PMID 26079696]; propanal [PMID 26079696].